trioctylmethylammonium
Homo sapiens, Comparative Toxicogenomics Database, MeSH C037759

Trioctylmethylammonium results in decreased activity of protein:
- DIO1, DIO2, DIO3 (PMID 30561685)

Interactions in context:
- trioctylmethylammonium inhibits the reaction [IYD protein results in increased metabolism of Monoiodotyrosine] (PMID 33352258)
